Tetrahydrofolate biosynthesis in Sus scrofa (Pig)

Class: Cofactor biosynthesis

Sub-pathway: 5,6,7,8-tetrahydrofolate from 7,8-dihydrofolate
Step 1 of 1: Dihydrofolate reductase, gene DHFR, UniProt P00377, EC 1.5.1.3
  7,8-dihydrofolate + NADPH + H(+) => (6S)-5,6,7,8-tetrahydrofolate + NADP(+) [RHEA:15009]
  Location: Mitochondrion. Cytoplasm. Nucleus
  Function: Catalyzes the reduction of 7,8-dihydrofolate (DHF) to 5,6,7,8-tetrahydrofolate in a NADPH-dependent manner. Key enzyme in folate metabolism. Contributes to the nuclear and mitochondrial de novo thymidylate biosynthesis pathway. Catalyzes an essential reaction for de novo glycine and purine synthesis, and for DNA precursor synthesis. Binds its own mRNA and that of DHFR2.
  Evidence for the pathway: by similarity
